Organism: Homo sapiens

Complexes listed under this subunit:
[this subunit] x5 [PDB; PDB:2ydx]
Methionine adenosyltransferase alpha2 beta-v1: MAT2A x4, [this subunit] x2 [CORUM, ComplexPortal, PDB; PMID 25075345, 14755292; PDB:4ndn, PDB:4ktv, PDB:4ktt]

Subunit: MAT2B